Pathway figure: Obstacles for T-lymphocytes in the tumour microenvironment: Therapeutic challenges, advances and opportunities beyond immune checkpoint
Paper: Obstacles for T-lymphocytes in the tumour microenvironment: Therapeutic challenges, advances and opportunities beyond immune checkpoint. Navin Kumar Verma, et al. eBioMedicine. 2022 Sep;83:104216. PMC9403334, F3
Possible Homo sapiens genes, matched automatically to the figure's text: MCU, MRS2, MROS, TRPC3
Possible Mus musculus genes, matched automatically to the figure's text: Mcu, Mrs2, Trpc3

Caption: TME factors interfering mitochondrial functions of TILs. Continuous hypoxia, metabolic stress and antigen stimulation impede the functional fitness of TIL mitochondria and mitochondrial biogenesis. In addition, they upregulate PD-1, Blimp-1 and PGC1-dependent metabolic reprogramming and depolarize mROS production, while reducing mitochondrial cristae remodelling and OXPHOS pathway. These changes skew bioenergetic signalling, metabolic reprogramming and ion-based pathways rendering TILs exhausted and non-functional.
